IFNR - Type I (Type I IFN Receptor)
Signalling relations curated in SPIKE. Organism: Homo sapiens.
This is a two chains receptor for interferons alpha and beta. Binding and activation of the receptor stimulates Janus protein kinases, which in turn phosphorylate several proteins, including STAT1 and STAT2

- Complex with members: IFNAR1, IFNAR2
- Upstream: IFN-A activates (+) IFNR - Type I by physical interaction, acting on IFNAR1 [Decker 2005, PMID 16110316]
- Downstream: IFNR - Type I activates (+) JAK1 by physical interaction [Decker 2005, PMID 16110316]
- Downstream: IFNR - Type I activates (+) TYK2 by physical interaction [Decker 2005, PMID 16110316]